gibberellin biosynthesis V

Organisms with evidence: Oryza sativa, Triticum aestivum
Source: PlantCyc 17.0

Reaction steps:
1. gibberellin A20 + dioxygen + a reduced two electron carrier => gibberellin A5 + H2O + an oxidized electron carrier (EC 1.14.11; RXN-14317)
   enzyme: GA20 2,3-desaturase [Triticum aestivum], encoded by GA3ox2-1; evidence: PMID 16160850. Note: The Triticum aestivum (wheat) G3ox2 gene encodes for a gibberellin (GA) 3-oxidase (TaGA3ox2). Cell lysates of E.coli expressing GA3ox2 could catalyze the 3β-hydroxylation of a broad range of GAs including a) GAs with a C19 skeleton (GA9 and GA20), b) GAs with a C20 skeleton (GA15 and GA44), and c) 2,3-unsaturated GAs (GA5 and 2,3-didehydroGA9). TaGA3ox2 showed no activity in the presence of the C20 GAs GA12, GA53, GA24, GA19 and GA25. Interestingly, although TaGA3ox2 functions mainly as a 3β-hydroxylase, it was shown to also possess 2β-hydroxylase, 2,3-desaturase, 2,3-epoxidase and even 13-hydroxylase activities. Indeed, GA9, GA20, GA5, GA15 and 2,3-dehydroGA9 were converted to a variety of substrates (see enzymatic reactions below for detail). The enzyme was purified and shown to have Km and Vmax values of 1.00 μM and 20.3 nmol.min^-1.ml^-1 (GA9) and 2.02 μM and 16.6 nmol.min^-1.ml^-1 (GA20). Note: Two more isoforms of TaGA2ox2-1 have been described which all share the same catalytic activity. They are encoded by the following genes: G-9061 and G-9062.
   enzyme: GA20 2,3-desaturase [Oryza sativa], encoded by GA3ox1; evidence: PMID 11438692, 18173378. Note: GA3ox1 is a multifunctional protein involved in gibberellin metabolism in rice. It can act as a gibberellin 3β-hydroxylase (for example, by catalyzing the conversion of gibberellin A5 to gibberellin A3)), as a 2,3-desaturase (by catalzying the transformation of gibberellin A20 to gibberellin A5), and as a gibberellin 2β-hydroxylase by catalyzing the conversion of gibberellin A1 to gibberellin A8 in vitro. It is a member of the 2-oxoglutarate-dependent dioxygenase family of proteins. GA3ox1 transcript levels are highest in unopened flowers.
2. gibberellin A5 + dioxygen + 2-oxoglutarate => gibberellin A6 + succinate + CO2 (EC 1.14.11; RXN-14327)
   enzyme: GA5 2,3 epoxidase [Triticum aestivum], encoded by GA3ox2-1; evidence: PMID 16160850. Note: The Triticum aestivum (wheat) G3ox2 gene encodes for a gibberellin (GA) 3-oxidase (TaGA3ox2). Cell lysates of E.coli expressing GA3ox2 could catalyze the 3β-hydroxylation of a broad range of GAs including a) GAs with a C19 skeleton (GA9 and GA20), b) GAs with a C20 skeleton (GA15 and GA44), and c) 2,3-unsaturated GAs (GA5 and 2,3-didehydroGA9). TaGA3ox2 showed no activity in the presence of the C20 GAs GA12, GA53, GA24, GA19 and GA25. Interestingly, although TaGA3ox2 functions mainly as a 3β-hydroxylase, it was shown to also possess 2β-hydroxylase, 2,3-desaturase, 2,3-epoxidase and even 13-hydroxylase activities. Indeed, GA9, GA20, GA5, GA15 and 2,3-dehydroGA9 were converted to a variety of substrates (see enzymatic reactions below for detail). The enzyme was purified and shown to have Km and Vmax values of 1.00 μM and 20.3 nmol.min^-1.ml^-1 (GA9) and 2.02 μM and 16.6 nmol.min^-1.ml^-1 (GA20). Note: Two more isoforms of TaGA2ox2-1 have been described which all share the same catalytic activity. They are encoded by the following genes: G-9061 and G-9062.
3. gibberellin A5 + dioxygen + 2-oxoglutarate => gibberellin A3 + succinate + CO2 (EC 1.14.11; RXN-14318)
   enzyme: GA5 3β-hydroxylase [Triticum aestivum], encoded by GA3ox2-1; evidence: PMID 16160850. Note: The Triticum aestivum (wheat) G3ox2 gene encodes for a gibberellin (GA) 3-oxidase (TaGA3ox2). Cell lysates of E.coli expressing GA3ox2 could catalyze the 3β-hydroxylation of a broad range of GAs including a) GAs with a C19 skeleton (GA9 and GA20), b) GAs with a C20 skeleton (GA15 and GA44), and c) 2,3-unsaturated GAs (GA5 and 2,3-didehydroGA9). TaGA3ox2 showed no activity in the presence of the C20 GAs GA12, GA53, GA24, GA19 and GA25. Interestingly, although TaGA3ox2 functions mainly as a 3β-hydroxylase, it was shown to also possess 2β-hydroxylase, 2,3-desaturase, 2,3-epoxidase and even 13-hydroxylase activities. Indeed, GA9, GA20, GA5, GA15 and 2,3-dehydroGA9 were converted to a variety of substrates (see enzymatic reactions below for detail). The enzyme was purified and shown to have Km and Vmax values of 1.00 μM and 20.3 nmol.min^-1.ml^-1 (GA9) and 2.02 μM and 16.6 nmol.min^-1.ml^-1 (GA20). Note: Two more isoforms of TaGA2ox2-1 have been described which all share the same catalytic activity. They are encoded by the following genes: G-9061 and G-9062.
   enzyme: GA5 3β-hydroxylase [Oryza sativa], encoded by GA3ox1; evidence: PMID 11438692, 18173378. Note: GA3ox1 is a multifunctional protein involved in gibberellin metabolism in rice. It can act as a gibberellin 3β-hydroxylase (for example, by catalyzing the conversion of gibberellin A5 to gibberellin A3)), as a 2,3-desaturase (by catalzying the transformation of gibberellin A20 to gibberellin A5), and as a gibberellin 2β-hydroxylase by catalyzing the conversion of gibberellin A1 to gibberellin A8 in vitro. It is a member of the 2-oxoglutarate-dependent dioxygenase family of proteins. GA3ox1 transcript levels are highest in unopened flowers.
   follows step 1

Genes (2): GA3ox2-1, GA3ox1

Identifier: PWY-7232
Pathway class: Gibberellin biosynthesis
Part of: superpathway of gibberellin biosynthesis
Linked pathways: gibberellin A20 -> gibberellin biosynthesis III (early C-13 hydroxylation)
Expected taxonomic range: Euphyllophyta
References: PMID 18173378, 11438692, 5638147, 12475622

Summary:
At the time of this review, 136 fully characterized gibberellins (starting with GA1 [PMID 5638147]) have been identified in more than a hundred vascular plant species, seven bacteria and seven fungi [PMID 11986764]. Of these gibberellins only a few have biological activity. Many of the GAs identified early in the history of the discovery of these hormones are the ones which possess the highest biological activity. These include the three gibberellins mentioned in this pathway, GA3, GA5, and GA6, as well as GA1, GA4, and GA7. GA3 (gibberellic acid) has been identified in more than 40 plants and is the major GA in the fungus Fusarium fujikuroi. GA3 is used commercially to promote seed germination, stem elongation and fruit growth. In Lolium, GA5 and GA6 have been shown to enhance flowering, whilst GA1 and GA4 enhanced stem elongation [PMID 12475622]. GA1 is the most active GA for stem elongation in Zea mays and Pisum sativum, while GA4 is the most active GA in Cucurbitaceae and in Arabidopsis thaliana. Gibberellins are diterpenes which, in higher plants, are synthesized in the plastids from glyceraldehyde-3-phosphate and pyruvate via the isopentenyl diphosphate (IPP). They all have either 19 or 20 carbon units grouped into either four or five ring systems (see gibberellin A12 and gibberellin A9, respectively). The fifth ring is a lactone ring. GAs containing a tetracyclic ent-gibberellane structure (gibberellin A12) are called C20-GAs, whereas GAs containing a pentacyclic 20-nor-ent-gibberellane structure (gibberellin A9) are called C19-GAs. C20-GAs do not usually have biological activity but can be metabolized to active C19-GAs (note that not all C19-GAs are bioactive). Gibberellins are believed to be synthesized in young tissues of the shoot and also the developing seed. It is uncertain whether young root tissues also produce gibberellins. There is also some evidence that leaves may be the source of some biosynthesis.Active gibberellins show many physiological effects, each depending on the type of gibberellin present as well as the species of plant. Some of the physiological processes stimulated by gibberellins are: i) stimulation of stem elongation by stimulating cell division and elongation, ii) stimulation of bolting/flowering in response to long days, iii) interruption of seed dormancy in plants requiring stratification or light to induce germination, iv) stimulation of enzyme production (α-amylases) in germinating cereal grains for mobilization of seed reserves, v) induction of maleness in dioecious flowers (sex expression), vi) parthenocarpic (seedless) fruit development, and vii) delay of senescence in leaves and citrus fruits. Certain commercial chemicals which are used to stunt growth do so in part because they block the synthesis of gibberellins. Some of these chemicals are phosphon D, AMO-1618, cycocel, ancymidol and paclobutrazol (more inhibitors of GA biosynthesis can be found in ). During active growth, the plant will maintain gibberellin homeostasis by metabolizing most gibberellins by rapid hydroxylation to inactive conjugates. Active gibberellin A3 is degraded much slower which helps to explain the symptoms observed in the disease bakanae caused by the rice pathogen Fusarium fujikuroi. This pathogen produces large amounts of GA3 which it secretes. Inactive conjugates might be stored or translocated via the phloem and xylem before their release (activation) at the proper time and in the proper tissue. About This Pathway GA3, GA5, and GA6 appear to be derived from, GA20, a compound synthesized in the early 13-hydroxylation pathway. The presence of this pathway variant has been demonstrated in many species including maize, rice, pea and Arabidopsis thaliana [PMID 10557253, 11117879, 9154988, 7630935]. So far, however, there is no evidence that these gibberellins exist in Bryophyta or green algae [PMID 18930434], however there is evidence that gibberellins present in this pathway, including GA3, exist in ferns and gymnosperms [PMID 16736188].
